Reactive Nitrogen Species
organism not stated, Comparative Toxicogenomics Database, MeSH D026361

Interactions in context:
- NOS2 protein results in increased chemical synthesis of Reactive Nitrogen Species (PMID 22446026)
- [Metalloporphyrins affects the abundance of [Reactive Oxygen Species co-treated with Reactive Nitrogen Species]] which results in decreased activity of SP1 protein (PMID 20003708)
